synechoxanthin biosynthesis

Organisms with evidence: Picosynechococcus sp. PCC 7002
Source: MetaCyc
The source copy stores no step order; order and directions below are inferred from shared metabolites.

Reaction steps:
1. β-carotene + 2 oxidized unknown electron carrier => β,χ-carotene + 2 reduced unknown electron carrier (EC 1.3.99.40; RXN-10648)
   enzyme: β-carotene desaturase [Synechococcus sp. PCC 7002], encoded by cruE (A5A547)
2. β,χ-carotene + 2 oxidized unknown electron carrier => renierapurpurin + 2 reduced unknown electron carrier (EC 1.3.99.40; RXN-10649)
   enzyme: β,χ-carotene desaturase [Synechococcus sp. PCC 7002], encoded by cruE (A5A547)
3. oxygen + renierapurpurin + a reduced unknown electron carrier => 18-hydroxyrenierapurpurin + H2O + an oxidized unknown electron carrier (EC 1.14.99.M6; RXN-10650)
   enzyme: renierapurpurin hydroxylase [Synechococcus sp. PCC 7002], encoded by cruH (B1XJ59)
4. 18-hydroxyrenierapurpurin + H2O + 2 oxidized unknown electron carrier => χ,χ-caroten-18-oate + 2 reduced unknown electron carrier + H+ (RXN-10651)
   no enzyme is linked to this step in the database
5. χ,χ-caroten-18-oate + oxygen + a reduced unknown electron carrier => 18'-hydroxy-χ,χ-caroten-18-oate + H2O + an oxidized unknown electron carrier (EC 1.14.99.M6; RXN-10652)
   enzyme: χ,χ-caroten-18-oate hydroxylase [Synechococcus sp. PCC 7002], encoded by cruH (B1XJ59)
6. 18'-hydroxy-χ,χ-caroten-18-oate + H2O + 2 oxidized unknown electron carrier => H+ + synechoxanthin + 2 reduced unknown electron carrier (RXN-10653)
   no enzyme is linked to this step in the database

Genes (2): cruE, cruH

Identifier: PWY-6280
Pathway class: C40 Carotenoid Biosynthesis
Expected taxonomic range: Cyanobacteriota
